Organism: Synechococcus sp. (strain JA-3-3Ab) (Cyanobacteria bacterium Yellowstone A-Prime)

Sub-pathway: 5-amino-1-(5-phospho-D-ribosyl)imidazole from N(2)-formyl-N(1)-(5-phospho-D-ribosyl)glycinamide
Step 1 of 2: Phosphoribosylformylglycinamidine synthase subunit PurL, gene purL (CYA_1361), UniProt Q2JQL7, EC 6.3.5.3
  N(2)-formyl-N(1)-(5-phospho-beta-D-ribosyl)glycinamide + L-glutamine + ATP + H2O = 2-formamido-N(1)-(5-O-phospho-beta-D-ribosyl)acetamidine + L-glutamate + ADP + phosphate + H(+) [RHEA:17129]
  Location: Cytoplasm
  Evidence for the pathway: by sequence model
Step 1 of 2: Phosphoribosylformylglycinamidine synthase subunit PurQ, gene purQ (CYA_0646), UniProt Q2JWK2, EC 6.3.5.3, 3.5.1.2
  N(2)-formyl-N(1)-(5-phospho-beta-D-ribosyl)glycinamide + L-glutamine + ATP + H2O = 2-formamido-N(1)-(5-O-phospho-beta-D-ribosyl)acetamidine + L-glutamate + ADP + phosphate + H(+) [RHEA:17129]
  L-glutamine + H2O = L-glutamate + NH4(+) [RHEA:15889]
  Location: Cytoplasm
  Function: Part of the phosphoribosylformylglycinamidine synthase complex involved in the purines biosynthetic pathway. Catalyzes the ATP-dependent conversion of formylglycinamide ribonucleotide (FGAR) and glutamine to yield formylglycinamidine ribonucleotide (FGAM) and glutamate. The FGAM synthase complex is composed of three subunits. PurQ produces an ammonia molecule by converting glutamine to glutamate. PurL transfers the ammonia molecule to FGAR to form FGAM in an ATP-dependent manner. PurS interacts with PurQ and PurL and is thought to assist in the transfer of the ammonia molecule from PurQ to PurL.
  Evidence for the pathway: by sequence model
Step 2 of 2: Phosphoribosylformylglycinamidine cyclo-ligase, gene purM (CYA_2883), UniProt Q2JQY9, EC 6.3.3.1
  2-formamido-N(1)-(5-O-phospho-beta-D-ribosyl)acetamidine + ATP = 5-amino-1-(5-phospho-beta-D-ribosyl)imidazole + ADP + phosphate + H(+) [RHEA:23032]
  Location: Cytoplasm
  Evidence for the pathway: by sequence model

Sub-pathway: 5-amino-1-(5-phospho-D-ribosyl)imidazole-4-carboxamide from 5-amino-1-(5-phospho-D-ribosyl)imidazole-4-carboxylate
Step 1 of 2: Phosphoribosylaminoimidazole-succinocarboxamide synthase, gene purC (CYA_0240), UniProt Q2JXL8, EC 6.3.2.6
  5-amino-1-(5-phospho-D-ribosyl)imidazole-4-carboxylate + L-aspartate + ATP = (2S)-2-[5-amino-1-(5-phospho-beta-D-ribosyl)imidazole-4-carboxamido]succinate + ADP + phosphate + 2 H(+) [RHEA:22628]
  Evidence for the pathway: by sequence model

Pathway: IMP biosynthesis via de novo pathway (purine metabolism) in Synechococcus sp. (strain JA-3-3Ab) (Cyanobacteria bacterium Yellowstone A-Prime).
